Relations of Homo sapiens HTR5A in Comparative Toxicogenomics Database, through Pathway Commons

HTR5A is affected by 4,4'-sulfonyldiphenol [PMID 31601247]; benzene [PMID 21843810]; benzo[a]pyrene [PMID 27901495]; bisphenol F [PMID 33476716]; fulvestrant [PMID 31601247]; lead(0) [PMID 28903495]; paracetamol [PMID 26690555]; rotenone [PMID 29955902]; valproic acid [PMID 29154799].